a 2-hydroxy carboxylate + O2 = a 2-oxocarboxylate + H2O2
Rhea reaction RHEA:67936

Left side:
- a 2-hydroxy carboxylate [2-hydroxy carboxylate]: CHEBI:58896; formula C2H2O3R, charge -1; SMILES [1*]C(O)C(=O)[O-]
- O2 [dioxygen]: CHEBI:15379; formula O2, charge 0; SMILES O=O
Right side:
- a 2-oxocarboxylate [2-oxo monocarboxylic acid anion]: CHEBI:35179; formula C2O3R, charge -1; SMILES [1*]C(=O)C(=O)[O-]
- H2O2 [hydrogen peroxide]: CHEBI:16240; formula H2O2, charge 0; SMILES OO
Reaction SMILES (left to right): [1*]C(O)C(=O)[O-].O=O>>[1*]C(=O)C(=O)[O-].[H]OO[H]
Status: approved, chemically balanced.
General form of 9 reaction(s):
- a (2S)-2-hydroxycarboxylate + O2 = a 2-oxocarboxylate + H2O2 (RHEA:16789)
- glycolate + O2 = glyoxylate + H2O2 (RHEA:25311)
- 2-hydroxyoctanoate + O2 = 2-oxooctanoate + H2O2 (RHEA:67940)
- 2-hydroxyhexadecanoate + O2 = 2-oxohexadecanoate + H2O2 (RHEA:67944)
- 2-hydroxyoctadecanoate + O2 = 2-oxooctadecanoate + H2O2 (RHEA:68964)
- mandelate + O2 = phenylglyoxylate + H2O2 (RHEA:68968)
- 2-hydroxyhexanoate + O2 = 2-oxohexanoate + H2O2 (RHEA:69372)
- 2-hydroxydodecanoate + O2 = 2-oxododecanoate + H2O2 (RHEA:69376)
- 2-hydroxy-4-methylpentanoate + O2 = 4-methyl-2-oxopentanoate + H2O2 (RHEA:69380)

Literature: PMID:10777549
